Regulon: ModE2 regulon
Species: Delftia acidovorans SPH-1
Database: RegPrecise 3
Biological process: Molybdopterin biosynthesis
Effector: Molybdate
Regulator family: ModE
Regulator locus tag: Daci_4259
Regulog: ModE2 - Comamonadaceae
Regulator type: Transcription factor
Regulation mode: repressor (activator)
Size: 4 genes in 2 operons
Method: comparative genomics reconstruction; positions are relative to the first gene's start codon

Regulated operons:
Operon modA-modB
  Site: TTCATCGTATACGATTGAATATTTCGTA at -75 (score 5.7)
  modA (Daci_3883): Molybdenum ABC transporter, periplasmic molybdenum-binding protein ModA (TC 3.A.1.8.1)
  modB (Daci_3882): Molybdenum transport system permease protein ModB (TC 3.A.1.8.1)
Operon modE2-COG1720
  Site: TTCGCTGTAGCGATCCATGCATTGCGTA at -60 (score 4.2)
  modE2 (Daci_4259): Molybdate-responsive transcriptional regulator ModE2, ModE family
  COG1720 (Daci_4260): Conserved hypothetical protein
